HSPA5: pathway-derived functional interactions
Reactome functional interaction network. Organism: Homo sapiens.

- HSPA5 acts on [activation, predicted] PRNP.
- HSPA5 inhibits (-) [inhibition] AIFM1, BAK1, GPR37, PRKN, SNCA, STUB1.
- HSPA5 is acted on by [expression control, same complex] ATF6.
- HSPA5 is acted on by [expression control] BCL3, EP300, FOS, GTF2F1, IRF3, JUN, JUND, NFYA, NFYB, SIN3A, SMARCA4, SMARCB1, SP1, TAF1.
- HSPA5 is functionally linked, without direction, to [same complex, shared input] IFI6.
- HSPA5 is functionally linked, without direction, to [same complex] ATF6B, EIF2AK3, ERN1.
- HSPA5 is functionally linked, without direction, to [same reaction] SNCB, TOR2A.